One subsystem of iECIAI1_1343, a genome-scale metabolic model of Escherichia coli IAI1: 1 reaction and 1 gene.
The model file names no subsystems; reactions are grouped by the subsystem or pathway that their identifiers have in BiGG, VMH, KEGG or MetaCyc, so a group may be only a fragment of its pathway.

1. Betaine-aldehyde dehydrogenase, EC 1.2.1.8
   Betaine aldehyde + H2O + NAD+ -> Glycine betaine + 2 H+ + NADH  (cytosol)
   Genes: betB [ECIAI1_0309]

Subsystem: Glycine, serine and threonine metabolism